Organism: Homo sapiens
Source: scConnect, family

Members (3):
1. ADCYAP1R1, VIPR1, VIPR2

Category: VIP and PACAP receptors